Pathway figure: Cascade of transcriptional repression determines sexual commitment and development in Plasmodium falciparum
Paper: A cascade of transcriptional repression determines sexual commitment and development in Plasmodium falciparum. Xiaomin Shang, et al. Nucleic Acids Res. 2021 Sep 20;49(16):9264-9279. PMC8450074, F7

Caption: A model of how PfAP2-G5 programs the regulation cascade for gametocytogenesis in P. falciparum parasites. In the asexual cycle, PfAP2-G5 suppresses the pfap2-g gene to prevent the initiation of sexual commitment (left) via maintenance of the HP1-dependent heterochromatin structure at the pfap2-g gene locus. When it is removed from the upstream regulatory region of pfap2-g, sexual commitment is triggered by either NCC or SCC pathway upon pfap2-g gene activation, which is accompanied with local chromatin alteration. Subsequently, pfap2-g activates a set of early gametocyte (EG) genes (middle), but their transcription activities including pfap2-g itself will be suppressed by PfAP2-G5 during early gametocyte development, or parasite development is arrested (right).
